Relations of Homo sapiens GPR158-AS1 in Comparative Toxicogenomics Database, through Pathway Commons

GPR158-AS1 is affected by aflatoxin B1 [PMID 27153756]; butanal [PMID 26079696]; valproic acid [PMID 29154799].